Pathway: AMP biosynthesis via de novo pathway
Organism: Gluconacetobacter diazotrophicus (strain ATCC 49037 / DSM 5601 / CCUG 37298 / CIP 103539 / LMG 7603 / PAl5)

Class: Purine metabolism

Sub-pathway: AMP from IMP
Step 1 of 2: Adenylosuccinate synthetase, gene purA (GDI2255), UniProt A9HLQ1, EC 6.3.4.4
  IMP + L-aspartate + GTP = N(6)-(1,2-dicarboxyethyl)-AMP + GDP + phosphate + 2 H(+) [RHEA:15753]
  Cofactors: Mg(2+)
  Location: Cytoplasm
  Evidence for the pathway: by sequence model
